D-glycero-D-manno-heptose 7-phosphate biosynthesis in Methylibium petroleiphilum (strain ATCC BAA-1232 / LMG 22953 / PM1)

Class: Carbohydrate biosynthesis

Sub-pathway: D-glycero-alpha-D-manno-heptose 7-phosphate and D-glycero-beta-D-manno-heptose 7-phosphate from sedoheptulose 7-phosphate
Step 1 of 1: Phosphoheptose isomerase, gene gmhA (Mpe_A3765), UniProt A2SMC9, EC 5.3.1.28
  2 D-sedoheptulose 7-phosphate = D-glycero-alpha-D-manno-heptose 7-phosphate + D-glycero-beta-D-manno-heptose 7-phosphate [RHEA:27489]
  Cofactors: Zn(2+)
  Location: Cytoplasm
  Function: Catalyzes the isomerization of sedoheptulose 7-phosphate in D-glycero-D-manno-heptose 7-phosphate.
  Evidence for the pathway: by sequence model
